Glutathione
Lepomis macrochirus, Comparative Toxicogenomics Database, MeSH D005978

Effects on cell and tissue processes:
- [graphene oxide results in decreased glutathione biosynthetic process] which results in decreased abundance of Glutathione, in Blood Vessels, Cell Line (PMID 29171043)
